CMP-3-deoxy-D-manno-octulosonate biosynthesis in Blochmanniella pennsylvanica (strain BPEN)

Class: Nucleotide-sugar biosynthesis

Sub-pathway: CMP-3-deoxy-D-manno-octulosonate from 3-deoxy-D-manno-octulosonate and CTP
Step 1 of 1: 3-deoxy-manno-octulosonate cytidylyltransferase, gene kdsB (BPEN_387), UniProt Q492T2, EC 2.7.7.38
  3-deoxy-alpha-D-manno-oct-2-ulosonate + CTP = CMP-3-deoxy-beta-D-manno-octulosonate + diphosphate [RHEA:23448]
  Location: Cytoplasm
  Evidence for the pathway: by sequence model
